GDF10 (Homo sapiens): relations recorded in Comparative Toxicogenomics Database
Gene-to-gene relations here were derived automatically, often by joining two papers through a shared chemical. They need not mean that one gene acts on the other.

GDF10 has its expression controlled by NOG [PMID 27188386].
GDF10 is affected by 2,3,7,8-tetrachlorodibenzodioxine [PMID 32109520, 36370075]; 5-aza-2'-deoxycytidine [PMID 18949431, 27915011]; 8-Br-cAMP [PMID 22079614]; Arsenic [PMID 24675094]; CGP 52608 [PMID 28238834]; Resveratrol [PMID 23557933]; Zinc deficiency [PMID 16979875]; all-trans-retinoic acid [PMID 18703560, 21934132, 23724009]; benzo[a]pyrene [PMID 27901495]; bis(2-ethylhexyl) phthalate [PMID 31163220]; bisphenol A [PMID 20170705]; dexamethasone [PMID 25047013]; dorsomorphin [PMID 27188386]; entinostat [PMID 26272509]; genistein [PMID 22504913, 26865667, 32186404]; levonorgestrel [PMID 19074003]; medroxyprogesterone acetate [PMID 20843944]; nickel atom [PMID 24768652]; panobinostat [PMID 27188386]; phenylmercury acetate [PMID 27188386]; phorbol 13-acetate 12-myristate [PMID 16979875]; testosterone undecanoate [PMID 19074003]; trichostatin A [PMID 24935251, 26272509]; triclosan [PMID 30510588]; valproic acid [PMID 23179753, 24383497, 26272509, 27188386].
GDF10 is in a complex with RORA.